MNXR115821: dehydrogluconate dehydrogenase

Reaction: a reduced two electron carrier (MNXM36) + 2,5-didehydro-D-gluconate (MNXM936) = 2-dehydro-D-gluconate (MNXM582) + Acceptor (MNXM8975)
Not balanced or not checked.
Compounds:
- a reduced two electron carrier (MNXM36; metacycM:Donor-H2), H4*, charge 0, SMILES [H][*]([H])([H])[H]
- 2,5-didehydro-D-gluconate (MNXM936; chebi:11449), C6H7O7, charge -1, SMILES O=C([O-])C(=O)[C@@H](O)[C@H](O)C(=O)CO
- 2-dehydro-D-gluconate (MNXM582; chebi:16808), C6H9O7, charge -1, SMILES O=C([O-])C(=O)[C@@H](O)[C@H](O)[C@H](O)CO
- Acceptor (MNXM8975; keggC:C00028)
EC numbers: 1.1.99.4 (dehydrogluconate dehydrogenase)

The same reaction in each source database:
- MetaCyc DEHYDROGLUCONATE-DEHYDROGENASE-RXN: 2-keto-D-gluconate + an oxidized electron carrier => a reduced two electron carrier + 2,5-didehydro-D-gluconate
- ModelSEED rxn19452 (dehydrogluconate dehydrogenase; 2-dehydro-D-gluconate:acceptor 2-oxidoreductase; 2-keto-D-gluconate dehydrogenase; 2-oxogluconate dehydrogenase; DEHYDROGLUCONATE-DEHYDROGENASE-RXN.c; alpha-ketogluconate dehydrogenase; ketogluconate dehydrogenase): 2-Dehydro-D-gluconate + Acceptor = 2,5-diketo-D-gluconate + Donor-H2
